L-arginine biosynthesis in Aspergillus niger (strain ATCC MYA-4892 / CBS 513.88 / FGSC A1513)

Class: Amino-acid biosynthesis

Sub-pathway: L-ornithine and N-acetyl-L-glutamate from L-glutamate and N(2)-acetyl-L-ornithine (cyclic)
Step 1 of 1: Arginine biosynthesis bifunctional protein ArgJ, mitochondrial, gene An03g04330, UniProt A2QGS5, EC 2.3.1.35, 2.3.1.1
  N(2)-acetyl-L-ornithine + L-glutamate = N-acetyl-L-glutamate + L-ornithine [RHEA:15349]
  L-glutamate + acetyl-CoA = N-acetyl-L-glutamate + CoA + H(+) [RHEA:24292]
  Location: Mitochondrion matrix
  Function: Catalyzes two activities which are involved in the cyclic version of arginine biosynthesis: the synthesis of acetylglutamate from glutamate and acetyl-CoA, and of ornithine by transacetylation between acetylornithine and glutamate.
  Evidence for the pathway: by sequence model

Sub-pathway: N(2)-acetyl-L-ornithine from L-glutamate
Step 1 of 4: Arginine biosynthesis bifunctional protein ArgJ, mitochondrial, gene An03g04330, UniProt A2QGS5, EC 2.3.1.35, 2.3.1.1
  N(2)-acetyl-L-ornithine + L-glutamate = N-acetyl-L-glutamate + L-ornithine [RHEA:15349]
  L-glutamate + acetyl-CoA = N-acetyl-L-glutamate + CoA + H(+) [RHEA:24292]
  Location: Mitochondrion matrix
  Evidence for the pathway: by sequence model
Step 1 of 4: Amino-acid acetyltransferase, mitochondrial, gene arg2, UniProt A2QGF0, EC 2.3.1.1
  L-glutamate + acetyl-CoA = N-acetyl-L-glutamate + CoA + H(+) [RHEA:24292]
  Location: Mitochondrion
  Function: N-acetylglutamate synthase involved in arginine biosynthesis.

Sub-pathway: carbamoyl phosphate from bicarbonate
Step 1 of 1: Carbamoyl phosphate synthase arginine-specific small chain, gene cpa1, UniProt A2R9B9, EC 6.3.5.5
  hydrogencarbonate + L-glutamine + 2 ATP + H2O = carbamoyl phosphate + L-glutamate + 2 ADP + phosphate + 2 H(+) [RHEA:18633]
  L-glutamine + H2O = L-glutamate + NH4(+) [RHEA:15889]
  Location: Mitochondrion matrix
  Evidence for the pathway: by similarity
